Participants:
- 4-acetamidobutanal: CHEBI:7386; formula C6H11NO2, charge 0; SMILES CC(=O)NCCCC=O
- NAD(+) [NAD(1−)]: CHEBI:57540; formula C21H26N7O14P2, charge -1; SMILES NC(=O)c1ccc[n+]([C@@H]2O[C@H](COP(=O)([O-])OP(=O)([O-])OC[C@H]3O[C@@H](n4cnc5c(N)ncnc54)[C@H](O)[C@@H]3O)[C@@H](O)[C@H]2O)c1
- H2O [water]: CHEBI:15377; formula H2O, charge 0; SMILES O
- 4-acetamidobutanoate: CHEBI:11951; formula C6H10NO3, charge -1; SMILES CC(=O)NCCCC(=O)[O-]
- NADH [NADH(2−)]: CHEBI:57945; formula C21H27N7O14P2, charge -2; SMILES NC(=O)C1=CN([C@@H]2O[C@H](COP(=O)([O-])OP(=O)([O-])OC[C@H]3O[C@@H](n4cnc5c(N)ncnc54)[C@H](O)[C@@H]3O)[C@@H](O)[C@H]2O)C=CC1
- 2 x H(+) [hydron]: CHEBI:15378; formula H, charge 1; SMILES [H+]
Reaction SMILES (left to right): [H]C(=O)CCCNC(C)=O.NC(=O)C1=CC=C[N+]([C@@H]2O[C@H](COP(=O)([O-])OP(=O)([O-])OC[C@H]3O[C@@H](N4C=NC5=C4N=CN=C5N)[C@H](O)[C@@H]3O)[C@@H](O)[C@H]2O)=C1.[H]O[H]>>CC(=O)NCCCC(=O)[O-].NC(=O)C1=CN([C@@H]2O[C@H](COP(=O)([O-])OP(=O)([O-])OC[C@H]3O[C@@H](N4C=NC5=C4N=CN=C5N)[C@H](O)[C@@H]3O)[C@@H](O)[C@H]2O)C=CC1.[H+].[H+]
Status: approved, chemically balanced.

These participants make up RHEA:31231: 4-acetamidobutanal + NAD(+) + H2O = 4-acetamidobutanoate + NADH + 2 H(+)
Gene Ontology function: GO:0004029 aldehyde dehydrogenase (NAD+) activity
Cross-references: MetaCyc RXN-37; KEGG R05050
Specific form of: an aldehyde + NAD(+) + H2O = a carboxylate + NADH + 2 H(+) (RHEA:16185)
